Pathway figure: Combined transcriptome and metabolome analysis of Nerium indicum L. elaborates the key pathways that are activated in response to witches’ broom disease
Paper: Combined transcriptome and metabolome analysis of Nerium indicum L. elaborates the key pathways that are activated in response to witches’ broom disease. Shengjie Wang, et al. BMC Plant Biol. 2022;22:291. PMC9199210, F6

Caption: Differential regulation of plant-hormone signal transduction pathway in A NOHP vs NOWP and B NOHS vs NOWS. The red, green, and blue color indicates increased, decreased, and increased/decreased expression of the highlighted genes. Where NOWS, NOHS, NOWP, and NOHP represent diseased stem tip, healthy stem tip, diseased phloem, and healthy phloem of N. indicum. Permissions to use the KEGG pathway map was taken from the Kanehisa Laboratories (https://www.kanehisa.jp/)
